Complex: DOCK8-WIP-WASp complex
Species: Homo sapiens
Database: CORUM
Description: DOCK8-WIP-WASp complex links T cell receptors to the actin cytoskeleton. The WASp-interacting protein (WIP) bridges DOCK8 to WASp and actin in T cells. The guanine nucleotide exchange factor activity of DOCK8 is essential for the integrity of the subcortical actin cytoskeleton as well as for TCR-driven WASp activation, F-actin assembly, immune synapse formation, actin foci formation, mechanotransduction, T cell transendothelial migration, and homing to lymph nodes, all of which also depend on WASp. The results indicate that DOCK8 and WASp are in the same signaling pathway that links TCRs to the actin cytoskeleton in TCR-driven actin assembly. DOCK8 binds to and colocalizes constitutively with WIP and WASp in T cells. WIP bridges DOCK8 to actin. DOCK8 GEF activity mediates TCR-driven WASp activation. DOCK8 is essential for TCR-driven actin foci formation and mechanotransduction.
Synonyms: DOCK8-WIPF1-WAS complex
Functions: cytokinesis; immunological synapse formation; actin cytoskeleton; T cell receptor binding; T cell migration
Disease: Wiskott-Aldrich syndrome (WAS) is associated with mutations in the WAS protein (WASp), which plays a critical role in the initiation of T cell receptor-driven (TCR-driven) actin polymerization. The clinical phenotype of WAS includes susceptibility to infection, allergy, autoimmunity, and malignancy and overlaps with the symptoms of dedicator of cytokinesis 8 (DOCK8) deficiency, suggesting that the 2 syndromes share common pathogenic mechanisms.
Cell line: peripheral blood T cells; DND41 T cell line
Purification: coimmunoprecipitation; imaging technique
Reference: PMID 27599296

Subunits (3):
- WAS (WASP actin nucleation promoting factor): Actin nucleation-promoting factor WAS
- DOCK8 (dedicator of cytokinesis 8): Dedicator of cytokinesis protein 8
- WIPF1 (WAS/WASL interacting protein family member 1): WAS/WASL-interacting protein family member 1
